Esrp2 (epithelial splicing regulatory protein 2)
Mus musculus, PhosphoSitePlus regulatory sites

Protein type: RNA-binding
UniProt: Q8K0G8

Modified sites with a known effect (5):
- K413 ubiquitylation: QAALRRHkGMLGKRY | process: carcinogenesis, inhibited; RNA splicing, induced; cell growth, inhibited | PMID 26522722
- K418 ubiquitylation: RHKGMLGkRYIELFR | process: carcinogenesis, inhibited; RNA splicing, induced; cell growth, inhibited | PMID 26522722
- K530 ubiquitylation: AAAQRCHkKMMKERY | domain RRM_1 | process: carcinogenesis, inhibited; RNA splicing, induced; cell growth, inhibited | PMID 26522722
- K531 ubiquitylation: AAQRCHKkMMKERYV | domain RRM_1 | process: carcinogenesis, inhibited; RNA splicing, induced; cell growth, inhibited | PMID 26522722
- K534 ubiquitylation: RCHKKMMkERYVEVV | domain RRM_1 | process: carcinogenesis, inhibited; RNA splicing, induced; cell growth, inhibited | PMID 26522722
